ATG4D (ATG4 autophagy related 4 homolog D (S. cerevisiae))
Signalling relations curated in SPIKE. Organism: Homo sapiens.

Upstream: CASP3 activates (+) ATG4D by proteolytic processing. uncleaved Atg4D shows no activity towards LC3, processing during apoptosis activates it [Betin 2009, PMID 19549685]
Downstream: ATG4D activates (+) GABARAPL1 by proteolytic processing [Betin 2009, PMID 19549685]